Mavs (MGI:MGI:2444773)
Organism: Mus musculus
Type: Gene Ontology causal activity model

Annotated activities:
- Mavs acts causally upstream of or within positive regulation of type I interferon production [PMID 18780793]
- Mavs acts causally upstream of or within positive regulation of interleukin-6 production [PMID 31390091]
- Mavs acts causally upstream of or within positive regulation of interferon-alpha production (input Ifna4) [PMID 31390091]
- Mavs acts causally upstream of or within positive regulation of interferon-beta production [PMID 31390091]
- Mavs acts causally upstream of or within obsolete positive regulation of protein homodimerization activity (input Irf3) [PMID 31390091]
- Mavs acts causally upstream of or within cellular response to interferon-beta [PMID 31390091]
- Mavs acts causally upstream of or within protein tetramerization [PMID 31390091]
- Mavs acts causally upstream of or within positive regulation of defense response to virus by host [PMID 18780793]
- Mavs acts causally upstream of or within RIG-I signaling pathway [PMID 22745163]
Other statements:
- Mavs (located in mitochondrion) [PMID 18614015]
- Mavs (located in mitochondrion) [PMID 31390091]
- Mavs (located in peroxisome) [PMID 22745163]